2-ethylphenol
Homo sapiens, Comparative Toxicogenomics Database, MeSH C495777

2-ethylphenol results in increased activity of protein:
- TRPA1, TRPV3 (PMID 29658714)
